Text mining of the figure suggests these Homo sapiens genes: EGF, EGFR, CDC42, KIF15
Text mining of the figure suggests these Mus musculus genes: Egf, Egfr, Cdc42, Kif15

Caption: A putative model illustrating the role of KIF15 in up-regulation of EGFR signaling to promote CRPC. EGFR is ubiquitinated by EGF stimulation and sorted to the endosome, resulting in its degradation in lysosomes. KIF15 blocks EGFR from undergoing lysosomal degradation by activating Cdc42 and increases EGFR recycling back to the cell membrane. The MAPK/ERK and PI3K/AKT signaling pathways are activated, both of which can promote the proliferation and invasion of CRPC cells.
Paper: KIF15 Promotes Progression of Castration Resistant Prostate Cancer by Activating EGFR Signaling Pathway. Lin Gao, et al. Front Oncol. 2021;11:679173. PMC8599584, F6
Pathway figure: KIF15 Promotes Progression of Castration Resistant Prostate Cancer by Activating EGFR Signaling Pathway
